kynurenine 3-monooxygenase
KEGG ortholog K00486
Symbol: KMO, BNA4
EC: 1.14.13.9

## Reactions catalysed
  L-Kynurenine + Oxygen + NADPH + H+ <=> 3-Hydroxy-L-kynurenine + NADP+ + H2O (R01960)

## Pathways
  Tryptophan metabolism (map00380)
  Metabolic pathways (map01100)
  Biosynthesis of cofactors (map01240)
  Peroxisome - yeast (map04149)

## Modules
  Tryptophan metabolism, tryptophan => kynurenine => 2-aminomuconate (M00038)
  NAD biosynthesis, tryptophan => quinolinate => NAD (M00912)

## Functional classification
  Enzymes > 1. Oxidoreductases > 1.14  Acting on paired donors, with incorporation or reduction of molecular oxygen > 1.14.13  With NADH or NADPH as one donor, and incorporation of one atom of oxygen into the other donor > 1.14.13.9  kynurenine 3-monooxygenase

## Genes in model organisms
  Homo sapiens (human): KMO
  Mus musculus (house mouse): Kmo
  Drosophila melanogaster (fruit fly): cn
  Caenorhabditis elegans (nematode): kmo-1
  Saccharomyces cerevisiae (budding yeast): BNA4
  Rattus norvegicus (rat): Kmo
  Danio rerio (zebrafish): kmo

## Cross-references
  GO: 0004502

## References
  Alberati-Giani D et al. Cloning and functional expression of human kynurenine 3-monooxygenase. FEBS Lett 410:407-12 (1997) PMID:9237672
